Organism: Homo sapiens

Receptors in cell-cell communication lists:
HRH2 (Histamine H2 receptor): listed by MEBOCOST; metabolite receptor; PMID 29142437

Ligand: Lanosterol